Pathway figure: Translation acrobatics: how cancer cells exploit alternate modes of translational initiation
Paper: Translation acrobatics: how cancer cells exploit alternate modes of translational initiation. Ashwin Sriram, et al. EMBO Rep. 2018 Oct;19(10):e45947. PMC6172470, F1
Automatic matches of the figure's words to Homo sapiens gene names (unchecked): EIF2A, ELF1, EIF1, ELF3, EIF4B

Caption: The figure shows a schematic representation of the canonical pathway of eukaryotic translation initiation, including the canonical initiation factors and signaling pathways that regulate these initiation factors.
